Left side:
- N-(4-aminobutylpyrrolinium) ion [N-(4-ammoniobutylpyrrolinium) ion(2+)]: CHEBI:228188; formula C8H18N2, charge 2; SMILES [NH3+]CCCC[N+]1=CCCC1
- O2 [dioxygen]: CHEBI:15379; formula O2, charge 0; SMILES O=O
- H2O [water]: CHEBI:15377; formula H2O, charge 0; SMILES O
Right side:
- N-(4-oxobutylpyrrolinium) ion: CHEBI:228189; formula C8H14NO, charge 1; SMILES O=CCCC[N+]1=CCCC1
- H2O2 [hydrogen peroxide]: CHEBI:16240; formula H2O2, charge 0; SMILES OO
- NH4(+) [ammonium]: CHEBI:28938; formula H4N, charge 1; SMILES [NH4+]
Reaction SMILES (left to right): [NH3+]CCCC[N+]1=CCCC1.O=O.[H]O[H]>>O=CCCC[N+]1=CCCC1.[H]OO[H].[H][N+]([H])([H])[H]
Status: approved, chemically balanced.

Enzymes curated in Swiss-Prot (1 proteins, 1 organisms):
- Heliotropium indicum (Indian heliotrope): HSO, Homospermidine oxidase (A0A8T9EMC0; physiological direction left-to-right; experimental; PMID:35212762)

Literature: PMID:35212762

These participants make up RHEA:77927: N-(4-aminobutylpyrrolinium) ion + O2 + H2O = N-(4-oxobutylpyrrolinium) ion + H2O2 + NH4(+)
Cross-references: MetaCyc RXN-23692; KEGG R13139
Comment: RHEA:77927 part of RHEA:77907
